Relations of Homo sapiens PLCH1 in Recon X, through Pathway Commons
The pairs below are inferred automatically from reactions and complexes. Any citations are for those, not for the pair itself.

PLCH1 catalyses a step that follows the step catalysed by CDIPT [PMID 1644792, 2167438, 2425833, 7607669, 7612006, 7633416 and 17 more]; INPP5B [PMID 1644792, 2167438, 7607669, 7612006, 7633416, 7721860 and 20 more]; INPP5E [PMID 1644792, 2167438, 7607669, 7612006, 7633416, 7721860 and 20 more]; OCRL [PMID 1644792, 2167438, 7607669, 7612006, 7633416, 7721860 and 20 more]; PI4K2A [PMID 164238, 1644792, 2167438, 7607669, 7612006, 7633416 and 22 more]; PI4KB [PMID 164238, 1644792, 2167438, 7607669, 7612006, 7633416 and 22 more]; PIP4K2A [PMID 164238, 1333955, 1644792, 2167438, 2538472, 2550068 and 38 more]; PIP4K2B [PMID 164238, 1333955, 1644792, 2167438, 2550068, 2841328 and 37 more]; PIP4K2C [PMID 164238, 1333955, 1644792, 2167438, 2550068, 2841328 and 37 more]; PIP5K1A [PMID 164238, 1333955, 1644792, 2167438, 2170402, 2550068 and 47 more]; PIP5K1B [PMID 164238, 1333955, 1644792, 2167438, 2550068, 2841328 and 47 more]; PIP5K1C [PMID 164238, 1333955, 1644792, 2167438, 2550068, 2841328 and 47 more]; PLD2 [PMID 1644792, 2167438, 3135804, 7607669, 7612006, 7633416 and 17 more]; SYNJ1 [PMID 1644792, 2167438, 7607669, 7612006, 7633416, 7721860 and 20 more]; SYNJ2 [PMID 1644792, 2167438, 7607669, 7612006, 7633416, 7721860 and 20 more].
PLCH1 catalyses a step that precedes the step catalysed by CEPT1 [PMID 1644792, 2167438, 7607669, 7612006, 7633416, 7789993 and 17 more]; CHPT1 [PMID 1644792, 2167438, 7607669, 7612006, 7633416, 7789993 and 16 more]; DGAT1 [PMID 1644792, 2167438, 7607669, 7612006, 7633416, 7789993 and 17 more]; DGAT2 [PMID 1644792, 2167438, 7607669, 7612006, 7633416, 7789993 and 17 more]; DGKA [PMID 1333955, 1644792, 2167438, 2175712, 2550068, 2841328 and 32 more]; DGKB [PMID 1333955, 1644792, 2167438, 2175712, 2550068, 2841328 and 32 more]; DGKD [PMID 1333955, 1644792, 2167438, 2175712, 2550068, 2841328 and 32 more]; DGKG [PMID 1333955, 1644792, 2167438, 2175712, 2550068, 2841328 and 32 more]; DGKH [PMID 1333955, 1644792, 2167438, 2175712, 2550068, 2841328 and 32 more]; DGKI [PMID 1333955, 1644792, 2167438, 2175712, 2550068, 2841328 and 32 more]; DGKQ [PMID 1333955, 1644792, 2167438, 2175712, 2550068, 2841328 and 32 more]; DGKZ [PMID 1333955, 1644792, 2167438, 2175712, 2550068, 2841328 and 32 more]; IMPA1 [PMID 1377913, 1644792, 2167438, 2906139, 7607669, 7612006 and 19 more]; IMPA2 [PMID 1377913, 1644792, 2167438, 2906139, 7607669, 7612006 and 19 more]; INPP1 [PMID 1644792, 2167438, 2906139, 7607669, 7612006, 7633416 and 18 more]; INPP5A [PMID 1333955, 1644792, 1718960, 2167438, 2550068, 2841328 and 44 more]; INPP5B [PMID 1333955, 1644792, 1718960, 2167438, 2550068, 2841328 and 43 more]; INPP5D [PMID 1644792, 2167438, 2906139, 7607669, 7612006, 7633416 and 27 more]; INPP5E [PMID 1644792, 2167438, 2906139, 7607669, 7612006, 7633416 and 27 more]; INPPL1 [PMID 1644792, 2167438, 2906139, 7607669, 7612006, 7633416 and 27 more]; ITPKA [PMID 1333955, 1644792, 1654894, 2167438, 2550068, 2841328 and 33 more]; ITPKC [PMID 1333955, 1644792, 1654894, 2167438, 2550068, 2841328 and 32 more]; LPL [PMID 1644792, 1969408, 2167438, 7607669, 7612006, 7633416 and 17 more]; SELENOI [PMID 1644792, 2167438, 7607669, 7612006, 7633416, 7789993 and 17 more]; SYNJ1 [PMID 1333955, 1644792, 1718960, 2167438, 2550068, 2841328 and 44 more].
PLCH1 controls consumption of 1-phosphatidyl-1D-myo-inositol 4,5-bisphosphate [PMID 1644792, 2167438, 7607669, 7612006, 7633416, 7789993 and 16 more]; 1-phosphatidyl-1D-myo-inositol 4-phosphate(3-) [PMID 1644792, 2167438, 7607669, 7612006, 7633416, 7789993 and 16 more]; 1-phosphatidyl-1D-myo-inositol(1-) [PMID 1644792, 2167438, 7607669, 7612006, 7633416, 7789993 and 16 more].
PLCH1 controls production of 1D-myo-inositol 1,4,5-trisphosphate(6-) [PMID 1333955, 1644792, 2167438, 2550068, 2841328, 7607669 and 28 more]; 1D-myo-inositol 1,4-bisphosphate(4-) [PMID 1644792, 2167438, 7607669, 7612006, 7633416, 7789993 and 16 more]; 1D-myo-inositol 1-phosphate(2-) [PMID 1644792, 2167438, 7607669, 7612006, 7633416, 7789993 and 16 more]; diglyceride [PMID 1644792, 2167438, 7607669, 7612006, 7633416, 7789993 and 16 more].